Organism: Bos taurus
Type: enzyme
General function: Involved in hydrogen ion transmembrane transporter acti
Specific function: Mitochondrial membrane ATP synthase (F(1)F(0) ATP synthase or Complex V) produces ATP from ADP in the presence of a proton gradient across the membrane which is generated by electron transport complexes of the respiratory chain. F-type ATPases consist of two structural domains, F(1) - containing the extramembraneous catalytic core, and F(0) - containing the membrane proton channel, linked together by a central stalk and a peripheral stalk. During catalysis, ATP synthesis in the catalytic domain of F(1) is coupled via a rotary mechanism of the central stalk subunits to proton translocation. Part of the complex F(0) domain and the peripheric stalk, which acts as a stator to hold the catalytic alpha(3)beta(3) subcomplex and subunit a/ATP6 static relative to the rotary elements.

## Associated metabolites
Hydrogen

Protein: ATP synthase subunit d, mitochondrial (gene ATP5H, UniProt P13620, BMDBP00726)